MNXR202513: reaction in the MetaNetX namespace

Reaction: S-adenosyl-L-homocysteine + physcion = emodin + S-adenosyl-L-methionine
Mass and charge balanced.
Compounds:
- S-adenosyl-L-homocysteine (MNXM1102167; chebi:57856), C14H20N6O5S, charge 0, SMILES NC1=NC=NC2=C1N=CN2[C@@H]1O[C@H](CSCC[C@H]([NH3+])C(=O)[O-])[C@@H](O)[C@H]1O
- physcion (MNXM75266; chebi:38167), C16H12O5, charge 0, SMILES COC1=CC(O)=C2C(=O)C3=C(O)C=C(C)C=C3C(=O)C2=C1
- emodin (MNXM11485; chebi:77659), C15H9O5, charge -1, SMILES CC1=CC2=C(C(=O)C3=C(C=C([O-])C=C3O)C2=O)C(O)=C1
- S-adenosyl-L-methionine (MNXM1363767; chebi:59789), C15H23N6O5S, charge 1, SMILES C[S+](CC[C@H]([NH3+])C(=O)[O-])C[C@H]1O[C@@H](N2C=NC3=C2N=CN=C3N)[C@H](O)[C@@H]1O

The same reaction in each source database:
- Rhea 76767: emodin + S-adenosyl-L-methionine = physcion + S-adenosyl-L-homocysteine
